A human disease entry

## Genes
(MDDGC1) POMT1 (protein O-mannosyltransferase 1)
(MDDGC2) POMT2 (protein O-mannosyltransferase 2)
(MDDGC3) POMGNT1 (protein O-linked mannose N-acetylglucosaminyltransferase 1 (beta 1,2-))
(MDDGC4) FKTN (fukutin)
(MDDGC5) FKRP (fukutin related protein)
(MDDGC7) CRPPA (CDP-L-ribitol pyrophosphorylase A)
(MDDGC8) POMGNT2 (protein O-linked mannose N-acetylglucosaminyltransferase 2 (beta 1,4-))
(MDDGC9) DAG1 (dystroglycan 1)
(MDDGC12) POMK (protein O-mannose kinase)
(MDDGC14) GMPPB (GDP-mannose pyrophosphorylase B)
(MDDGC15) DPM3 (dolichyl-phosphate mannosyltransferase subunit 3, regulatory)

## Pathways
Mannose type O-glycan biosynthesis (hsa00515)
Other types of O-glycan biosynthesis (hsa00514)

## Networks
O-Glycan biosynthesis (nt06013)

Name of this disease: Muscular dystrophy-dystroglycanopathy type C
KEGG disease H01959
Category: Inherited metabolic disorder

Muscular dystrophies due to reduced glycosylation of alpha-dystroglycan have emerged as a common group of conditions, now referred to as dystroglycanopathies. The phenotypic severity of dystroglycanopathy patients is extremely variable. Muscular dystrophy-dystroglycanopathy type C (MDDGC) is the mildest clinical spectrum. It is late onset limb-girdle muscular dystrophy with no associated brain or eye involvement.

## Parent group
Congenital muscular dystrophies (CMD/MDC)
Limb-girdle muscular dystrophy
Muscular dystrophy-dystroglycanopathy

## Classification
Human diseases in ICD-11 classification > 08 Diseases of the nervous system > Diseases of neuromuscular junction or muscle > Primary disorders of muscles > 8C70  Muscular dystrophy
Pathway-based classification of diseases > Glycan/glycoprotein metabolism > nt06013  O-Glycan biosynthesis

## Cross-references
ICD-11: 8C70.41
MeSH: D049288
OMIM: 609308 613158 613157 611588 607155 616052 618135 613818 616094 615352 612937

## References
Dincer P et al. A novel form of recessive limb girdle muscular dystrophy with mental retardation and abnormal expression of alpha-dystroglycan. Neuromuscul Disord 13:771-8 (2003) doi:10.1016/S0960-8966(03)00161-5
Balci B et al. An autosomal recessive limb girdle muscular dystrophy (LGMD2) with mild mental retardation is allelic to Walker-Warburg syndrome (WWS) caused by a mutation in the POMT1 gene. Neuromuscul Disord 15:271-5 (2005) PMID:15792865 [MDDGC1]
Godfrey C et al. Refining genotype phenotype correlations in muscular dystrophies with defective glycosylation of dystroglycan. Brain 130:2725-35 (2007) PMID:17878207 [MDDGC2]
Clement EM et al. Mild POMGnT1 mutations underlie a novel limb-girdle muscular dystrophy variant. Arch Neurol 65:137-41 (2008) PMID:18195152 [MDDGC3]
Godfrey C et al. Fukutin gene mutations in steroid-responsive limb girdle muscular dystrophy. Ann Neurol 60:603-10 (2006) PMID:17044012 [MDDGC4]
Brockington M et al. Mutations in the fukutin-related protein gene (FKRP) identify limb girdle muscular dystrophy 2I as a milder allelic variant of congenital muscular dystrophy MDC1C. Hum Mol Genet 10:2851-9 (2001) PMID:11741828 [MDDGC5]
Tasca G et al. Limb-girdle muscular dystrophy with alpha-dystroglycan deficiency and mutations in the ISPD gene. Neurology 80:963-5 (2013) PMID:23390185 [MDDGC7]
Endo Y et al. Milder forms of muscular dystrophy associated with POMGNT2 mutations. Neurol Genet 1:e33 (2015) PMID:27066570 [MDDGC8]
Hara Y et al. A dystroglycan mutation associated with limb-girdle muscular dystrophy. N Engl J Med 364:939-46 (2011) PMID:21388311 [MDDGC9]
Di Costanzo S et al. POMK mutations disrupt muscle development leading to a spectrum of neuromuscular presentations. Hum Mol Genet 23:5781-92 (2014) PMID:24925318 [MDDGC12]
Carss KJ et al. Mutations in GDP-mannose pyrophosphorylase B cause congenital and limb-girdle muscular dystrophies associated with hypoglycosylation of alpha-dystroglycan. Am J Hum Genet 93:29-41 (2013) PMID:23768512 [MDDGC14]
Lefeber DJ et al. Deficiency of Dol-P-Man synthase subunit DPM3 bridges the congenital disorders of glycosylation with the dystroglycanopathies. Am J Hum Genet 85:76-86 (2009) PMID:19576565 [MDDGC15]
